Collagen production, reduced leads to Facial cartilage structures are reduced in size and morphologically distorted
Key event relationship 1804, AOP-Wiki
Upstream event: Collagen production, reduced
Downstream event: Facial cartilage structures are reduced in size and morphologically distorted

Part of:
- Histone deacetylase inhibition leads to impeded craniofacial development (AOP 274)

Description:
The main component of cartilage is collagen, most importantly fibril forming type II collagen which forms the fibrillary scaffold to which other proteoglycans can crosslink (Van Der Rest and Mayne, 1988).
The expression and secretion of collagen from chondrocytes are vitally important to the morphological development and mechanical properties of cartilage structures.

Biological plausibility:
The advent of the bony skeleton marks a significant evolutionary event and as such the evolution of the key components in its development has been studied extensively. The Sox9 regulated collagen secretion in cartilage development has been found to be a highly evolutionarily conserved feature (Zhang et al., 2006). It has been shown in several organisms that loss of function mutations in genes encoding collagens exhibit severe phenotypic manifestations in cartilages and cartilage-derived tissues (Vuorio and de Crombrugghe, 1990). In zebrafish, the reduced expression of otherwise functional type II collagen, due to a mutation in the Sox9 encoding gene, was characterized by severely retarded craniofacial cartilage formation (Yan et al., 2002).

Empirical evidence:
A mouse mutant in type II collagen is severely deficient in cartilage formation (Garofalo et al., 1991).
In zebrafish, antisense knock-down of col11a1, another fibrillar collagen, was found to cause severe attenuation of craniofacial cartilage development (Baas et al., 2009).

Uncertainties and inconsistencies:
While it is quite well established that fibrillar collagens, such as collagen 2a and collagen 11a, are important to normal cartilage formation, and that null and dominant negative mutations will cause certain strong phenotypic manifestations within cartilage structures, it is less well established how reduced collagen expression will affect such structures. Whether measurable morphological manifestations, such as e.g. differing angles, diameters or lengths, of cartilage features, are in fact caused by attenuated cartilage expression or simply correlated with it, is unknown.

References:
Baas, D., Malbouyres, M., Haftek-Terreau, Z., Guellec, D. Le, and Ruggiero, F. (2009), Matrix Biol 28: 490–502.
Garofalo, S., Vuorio, E., Metsaranta, M., Rosati, R., Toman, D., Vaughan, J., et al. (1991), Proc Natl Acad Sci U S A 88: 9648–9652.
Rest, M. Van Der, and Mayne, R. (1988), J Biol Chem 263: 1615–1618.
Vuorio, E., and Crombrugghe, B. de (1990), Annu Rev Biochem 59: 837–72
Yan, Y.L., Miller, C.T., Nissen, R.M., Singer, A., Liu, D., Kirn, A., et al. (2002), Development 129: 5065–5079
Zhang, G., Miyamoto, M.M., and Cohn, M.J. (2006), Proc Natl Acad Sci U S A 103: 3180–3185.